# Cyclopropane-fatty-acyl-phospholipid synthase (cfa, b1661, UniProt P0A9H7); also called CFA synthase, Cyclopropane fatty acid synthase

Organism: Escherichia coli K-12 MG1655
EC: 2.1.1.79
Location: Cytoplasm
General function: Involved in lipid biosynthetic process
Specific function: Transfers a methylene group from S-adenosyl-L-methionine to the cis double bond of an unsaturated fatty acid chain resulting in the replacement of the double bond with a methylene bridge

## Reactions
S-Adenosylmethionine + Phospholipid olefinic fatty acid <=> S-Adenosylhomocysteine + Phospholipid cyclopropane fatty acid
a [phospholipid] olefinic fatty acid + S-adenosyl-L-methionine => a [phospholipid] cyclopropane fatty acid + S-Adenosylhomocysteine + Hydrogen ion

## Pathways
Cyclopropane Fatty Acid (CFA) Biosynthesis (PW002109)

## Metabolites
Cyclopropane phosphatidylethanolamine (dihexadec-9,10-cyclo-anoyl, N-C16:0 cyclo); Cyclopropane phosphatidylethanolamine (dioctadec-11,12-cyclo-anoyl, N-C18:0 cyclo); Cyclopropane phosphatidylglycerol (dihexadec-9,10-cyclo-anoyl, N-C16:0 cyclo); Cyclopropane phosphatidylglycerol (dioctadec-11,12-cyclo-anoyl, N-C18:0 cyclo); Hydrogen ion; PE(14:0/14:0); PG(16:1(9Z)/16:1(9Z)); PG(18:1(11Z)/18:1(11Z)); S-Adenosylhomocysteine; S-Adenosylmethionine

## Gene Ontology
Process: lipid biosynthetic process; lipid metabolic process; metabolic process; primary metabolic process

## References
PMID 9097039, PMID 9278503, PMID 16738553, PMID 1445840